Decreased, Prostaglandin F2alpha concentration, plasma leads to Occurrence, renal ischemia
Key event relationship 1138, AOP-Wiki
Upstream event: Decreased, Prostaglandin F2alpha concentration, plasma
Downstream event: Occurrence, renal ischemia

Part of:
- Cyclooxygenase 1 (COX1) inhibition leading to renal failure and mortality (AOP 177)